# References for The Colicin Lysis Protein (CLP) Family (TC 1.A.73)

Cavard, D. (2002). Assembly of colicin A in the outer membrane of producing Escherichia coli cells requires both phospholipase A and one porin, but phospholipase A is sufficient for secretion. J. Bacteriol. 184: 3723-3733.
Chen, Y.R., T.Y. Yang, G.S. Lei, L.J. Lin, and K.F. Chak. (2011). Delineation of the translocation of colicin E7 across the inner membrane of Escherichia coli. Arch. Microbiol. 193: 419-428.
Johnson, R.F., P. Bell, and R.N. Harty. (2006). Effect of Ebola virus proteins GP, NP and VP35 on VP40 VLP morphology. Virol J 3: 31.